# MAFB
Organism: Homo sapiens
Identifier: Q9Y5Q3
Protein name: Transcription factor MafB

Regulation collected from pathway and interaction resources:
1. GSK3A (Glycogen synthase kinase-3 alpha) activates (majority of sources) or inhibits MAFB [SIGNOR; PMID 18042454]
2. GSK3B (Glycogen synthase kinase-3 beta) activates (majority of sources) or inhibits MAFB [SIGNOR; PMID 18042454]
3. HOXD12 (Homeobox protein Hox-D12) inhibits MAFB [SIGNOR; PMID 11036080]
4. PRRX1 (Paired mesoderm homeobox protein 1) inhibits MAFB [SIGNOR; PMID 11036080]
5. Signalling regulators without a cited paper, each acts on MAFB: MAPK8 [iPTMnet]
6. Signalling regulators without a cited paper, each inhibits MAFB: SPI1 [Wang]
7. hsa-miR-130a targets the mRNA of MAFB [miRTarBase, miRecords; PMID 16549775]
8. hsa-miR-135b-5p targets the mRNA of MAFB [miRTarBase; PMID 20981674]
9. hsa-miR-148a targets the mRNA of MAFB [miRTarBase; PMID 23225151]
10. hsa-miR-152-3p targets the mRNA of MAFB [miRTarBase; PMID 23174883]
11. hsa-miR-155-5p targets the mRNA of MAFB [miRTarBase; PMID 22797699]
12. hsa-miR-199a-5p targets the mRNA of MAFB [miRTarBase; PMID 24391856]
13. hsa-miR-24-3p targets the mRNA of MAFB [miRTarBase; PMID 23174883]
14. hsa-miR-425-5p targets the mRNA of MAFB [miRTarBase; PMID 23174883]
15. Binding partners, no direction known: BACH1 [HINT, IntAct; PMID 20102225, 33961781, 23661758]; HIF1AN [KEGG]; MAFB [BioGRID, HINT, HPRD, IntAct, Lit-BM-17; PMID 12196529, 12499396, 12514174, 14965474, 15107855, 16219768, 20102225, 20211142, 23661758]

Intercellular roles and location: intracellular